IP5PI, Type I inositol-1,4,5-trisphosphate 5-phosphatase 1 (Arabidopsis thaliana)
============================================================

Lipid-related gene in the LIPID MAPS Proteome Database (LMP011414). Gene ID 840311. UniProt Q84MA2, F4HT46.

Synonyms: AT5P1; AT5PTASE1; ATIP5PI; F12G12.6; F12G12_6; INOSITOL POLYPHOSPHATE 5-PHOSPHATASE AT5P1; inositol polyphosphate 5-phosphatase I; INOSITOL POLYPHOSPHATE 5-PHOSPHATASE I; IP5PI; MYO-INOSITOL POLYPHOSPHATE 5-PHOSPHATASE 1
Summary: Encodes an inositol polyphosphate 5-phosphatase that appears to have Type I activity. It can dephosphorylate IP3(inositol(1,4,5)P3) and IP4 (inositol(1,3,4,5)P4), but it does not act on I(1)P, I(1,4)P2, or phosphatidylinositol(4,5)P2.
GO process: phosphatidylinositol dephosphorylation (IEA)
Domains: Endonuclease/exonuclease/phosphatase; Inositol polyphosphate-related phosphatase